C2y-C6a:C2y+*-*+O6a:C7x+O1a-C6a+O6a; O7x-O6a:C1y-*:C7x-C6a
KEGG reaction class RC00344 (atom-type changes at the reaction centre, the different atoms and the matched atoms)

Substrate-product pairs
Ascorbate / Oxalate

Reactions
Ascorbate + Oxygen + H2O <=> Threonate + Oxalate (R00646)
